Eif3k: innate immunity interactions
Curated in InnateDB. Organism: Mus musculus.

Eed interacts with Eif3k (physical association). coimmunoprecipitation, stem cell, embryo, PMID 24457600; affinity chromatography technology, PMID 24457600